Curated chemical-gene interactions, Comparative Toxicogenomics Database
Organism: organism not stated

The compound results in increased phosphorylation of protein:
- NOS3 (PMID 24518543)

Compound: nectandrin-B (MeSH C524653)
